Reaction: L-histidine (MNXM1107769) [side 1] + L-citrulline (MNXM732471) [side 2] = L-histidine (MNXM1107769) [side 2] + L-citrulline (MNXM732471) [side 1]
Mass and charge balanced. Transport between compartments.
Compounds:
- L-histidine (MNXM1107769; chebi:57595), C6H9N3O2, charge 0, SMILES [NH3+][C@@H](CC1=CNC=N1)C(=O)[O-]
- L-citrulline (MNXM732471; chebi:57743), C6H13N3O3, charge 0, SMILES NC(=O)NCCC[C@H]([NH3+])C(=O)[O-]

The same reaction in each source database:
- BiGG: L-Histidine [cytosol] + L-Citrulline [extracellular] = L-Citrulline [cytosol] + L-Histidine [extracellular]

Names: Y+LAT2 Utilized transport

Source identifiers: BiGG r1671
MetaNetX MNXR105613
